Candidate Homo sapiens genes, from OCR of the figure and alias matching: WNT5A, ROR2, RHO

Caption: Model of the role and proposed mechanism of Wnt5a in psoriatic arthritis. Wnt5a produced by chondrocyte or osteoblast activated the non‐canonical signalling pathway and downstream cascades include CAMK Ⅱ, MAPKs, NF‐κB, JNK and/or PKC, Rho, thereby regulates the activity of chondrocytes, osteoblasts and osteoclasts, triggers both subchondral bone remodelling and cartilage catabolic metabolism, and finally lead to the development of psoriatic arthritis
Paper: The pathological role of Wnt5a in psoriasis and psoriatic arthritis. Faming Tian, et al. J Cell Mol Med. 2019 Sep;23(9):5876-5883. PMC6714168, Figure 2
Pathway figure: The role and proposed mechanism of Wnt5a in psoriatic arthritis
